Text mining of the figure suggests these Homo sapiens genes: COIL, BCR, GAB2, JAK2, MTOR, SKP2
Text mining of the figure suggests these Mus musculus genes: Coil, Bcr, Grr2, Gab2, Jak2, ras, Mtor, Skp2

Caption: Dimerization of BCR-ABL1 induces autophosphorylation and activation of the kinase, generating docking sites for adaptor proteins like GRB2. This signaling pathway results in activation of multiple downstream targets, leading to increased proliferation, enhanced survival, and perturbation of cell adhesion and migration.
Paper: New Developments in Chronic Myeloid Leukemia: Implications for Therapy. Sanaz Tabarestani, et al. Iran J Cancer Prev. 2016 Feb;9(1):e3961. PMC4922205, F2
Pathway figure: BCR-ABL1 Signaling Network
